RHEA:70415: (3,5-dihydroxyphenyl)acetyl-CoA + H2O = (3,5-dihydroxyphenyl)acetate + CoA + H(+)

Left side:
- (3,5-dihydroxyphenyl)acetyl-CoA [3,5-dihydroxyphenylacetyl-CoA(4−)]: CHEBI:84554; formula C29H38N7O19P3S, charge -4; SMILES CC(C)(COP(=O)([O-])OP(=O)([O-])OC[C@H]1O[C@@H](n2cnc3c(N)ncnc32)[C@H](O)[C@@H]1OP(=O)([O-])[O-])[C@@H](O)C(=O)NCCC(=O)NCCSC(=O)Cc1cc(O)cc(O)c1
- H2O [water]: CHEBI:15377; formula H2O, charge 0; SMILES O
Right side:
- (3,5-dihydroxyphenyl)acetate: CHEBI:189559; formula C8H7O4, charge -1; SMILES O=C([O-])Cc1cc(O)cc(O)c1
- CoA [coenzyme A(4−)]: CHEBI:57287; formula C21H32N7O16P3S, charge -4; SMILES CC(C)(COP(=O)([O-])OP(=O)([O-])OC[C@H]1O[C@@H](n2cnc3c(N)ncnc32)[C@H](O)[C@@H]1OP(=O)([O-])[O-])[C@@H](O)C(=O)NCCC(=O)NCCS
- H(+) [hydron]: CHEBI:15378; formula H, charge 1; SMILES [H+]
Reaction SMILES (left to right): CC(C)(COP(=O)([O-])OP(=O)([O-])OC[C@H]1O[C@@H](N2C=NC3=C2N=CN=C3N)[C@H](O)[C@@H]1OP(=O)([O-])[O-])[C@@H](O)C(=O)NCCC(=O)NCCSC(=O)CC1=CC(O)=CC(O)=C1.[H]O[H]>>O=C([O-])CC1=CC(O)=CC(O)=C1.CC(C)(COP(=O)([O-])OP(=O)([O-])OC[C@H]1O[C@@H](N2C=NC3=C2N=CN=C3N)[C@H](O)[C@@H]1OP(=O)([O-])[O-])[C@@H](O)C(=O)NCCC(=O)NCCS.[H+]
Status: approved, chemically balanced.
Gene Ontology function: GO:0016289 acyl-CoA hydrolase activity
Specific form of: an acyl-CoA + H2O = a carboxylate + CoA + H(+) (RHEA:70423)

Literature: PMID:16464851
